EC 3.4.17.20: carboxypeptidase U

Other names: arginine carboxypeptidase; carboxypeptidase B2; carboxypeptidase R; plasma carboxypeptidase B; TAFI; thrombin-activatable fibrinolysis inhibitor
Class: Hydrolases (EC 3.-.-.-) > Acting on peptide bonds (peptidases) (EC 3.4.-.-) > Metallocarboxypeptidases (EC 3.4.17.-)
Reaction catalysed:
- Release of C-terminal Arg and Lys from a polypeptide
Comments:
- Pro-carboxypeptidase U in plasma is activated by thrombin or plasmin during clotting to form the unstable carboxypeptidase U.
- Activity similar to that of the more stable lysine carboxypeptidase, except no preference is shown for Lys over Arg.
- Belongs to peptidase family M14.
Cofactors recorded on its proteins: Zn(2+) (4)

Swiss-Prot proteins (4 in 4 organisms):
- Bos taurus (Bovine): CPB2 (Q2KIG3)
- Homo sapiens (Human): CPB2 (Q96IY4)
- Mus musculus (Mouse): Cpb2 (Q9JHH6)
- Rattus norvegicus (Rat): Cpb2 (Q9EQV9)
